A KEGG ortholog group

Functional classification
KEGG Orthology (KO) > Brite Hierarchies > Protein families: metabolism > Peptidases and inhibitors
Enzymes > 3. Hydrolases > 3.4  Acting on peptide bonds (peptidases) > 3.4.21  Serine endopeptidases > 3.4.21.63  this ortholog
Peptidases and inhibitors > Serine peptidases > Family S8: subtilisin family

The ortholog described above: oryzin
KEGG ortholog K18549
Symbol: ALP
EC: 3.4.21.63

References
Tatsumi H et al. A full length cDNA clone for the alkaline protease from Aspergillus oryzae: structural analysis and expression in Saccharomyces cerevisiae. Mol Gen Genet 219:33-8 (1989) PMID:2693947
Guo JP and Ma Y. High-level expression, purification and characterization of recombinant Aspergillus oryzae alkaline protease in Pichia pastoris. Protein Expr Purif 58:301-8 (2008) PMID:18226921
